TRNA-queuosine biosynthesis in Helicobacter pylori (strain J99 / ATCC 700824) (Campylobacter pylori J99)

Class: tRNA modification

Member: S-adenosylmethionine:tRNA ribosyltransferase-isomerase, gene queA (jhp_0363), UniProt Q9ZM60, EC 2.4.99.17
  7-aminomethyl-7-carbaguanosine(34) in tRNA + S-adenosyl-L-methionine = epoxyqueuosine(34) in tRNA + adenine + L-methionine + 2 H(+) [RHEA:32155]
  Location: Cytoplasm
  Evidence for the pathway: by sequence model
Member: NADPH-dependent 7-cyano-7-deazaguanine reductase, gene queF (jhp_1308), UniProt Q9ZJJ9, EC 1.7.1.13
  7-aminomethyl-7-carbaguanine + 2 NADP(+) = 7-cyano-7-carbaguanine + 2 NADPH + 3 H(+) [RHEA:13409]
  Location: Cytoplasm
  Function: Catalyzes the NADPH-dependent reduction of 7-cyano-7-deazaguanine (preQ0) to 7-aminomethyl-7-deazaguanine (preQ1).
  Evidence for the pathway: by sequence model
Member: Queuine tRNA-ribosyltransferase, gene tgt (jhp_0266), UniProt Q9ZMF4, EC 2.4.2.29
  7-aminomethyl-7-carbaguanine + guanosine(34) in tRNA = 7-aminomethyl-7-carbaguanosine(34) in tRNA + guanine [RHEA:24104]
  Cofactors: Zn(2+)
  Evidence for the pathway: by sequence model
